Menin-JUND transcription inhibition complex
Organism: Mus musculus
Complex Portal accession: CPX-628
Assembly: Heterodimer

Transcription inhibitor complex. Menin binds the Jun family transcription factor Jund and blocks JNK kinase-mediated Jund phosphorylation, thereby inhibiting transcriptional activation.

Properties: MENIN forms a deep pocket that binds JUND.

Gene Ontology: transcriptional repressor complex (GO:0017053); negative regulation of transcription from RNA polymerase II promoter (GO:0000122)

Components:
Men1 (Menin, UniProt O88559), 1 copy
Jund (Transcription factor JunD, UniProt P15066), 1 copy

Evidence: biological system reconstruction evidence based on orthology evidence used in manual assertion (ECO:0005544)
References: PMID 22327296